# yphA-seaA

Organism: Bacillus subtilis 168
Source: DBTBS 4.1

Genes
Genes Synonyms Direction Genome position Function COG ID
yphA csfD - 2392751..2393350

 
seaA yphB - 2391861..2392754

 

Operon evidence: Genome analysis
Reference: Decatur A & Losick R (1996), Sorokin A, et al. (1996)

Promoters

Binding factor Regulation Location Absolute position Binding seq.(cis-element) Experimental evidence
SigF Promoter ND ND ND Decatur A & Losick R (1996): RG

Terminator

Terminator sequence Absolute position Position from stop codon Free energy [kcal/mol] Downstream of
AAATGAGTTAAGCCCTTCCTCTGAAGGGTTTCTTTTCATAAAA
            >>>>>>    <<<<<<
2391608..2391623
238..253
-8.8
seaA
